SnRNP Sm proteins
Organism: Homo sapiens
Source: UniProt family, family

Members (15):
LSM1, LSM10, LSM11, LSM2, LSM3, LSM4, LSM5, LSM6, LSM7, LSM8, NAA38, SNRPE, SNRPF, SNRPG, SNRPGP15